RHEA:41764: a ganglioside GD3 (d18:1(4E)) + CMP-N-acetyl-beta-neuraminate = a ganglioside GT3 (d18:1(4E)) + CMP + H(+)

Participants:
- a ganglioside GD3 (d18:1(4E)) [ganglioside GD3(2−)]: CHEBI:78436; formula C53H88N3O29R, charge -2; SMILES *C(=O)N[C@@H](CO[C@@H]1O[C@H](CO)[C@@H](O[C@@H]2O[C@H](CO)[C@H](O)[C@H](O[C@]3(C(=O)[O-])C[C@H](O)[C@@H](NC(C)=O)[C@H]([C@H](O)[C@@H](CO)O[C@]4(C(=O)[O-])C[C@H](O)[C@@H](NC(C)=O)[C@H]([C@H](O)[C@H](O)CO)O4)O3)[C@H]2O)[C@H](O)[C@H]1O)[C@H](O)/C=C/CCCCCCCCCCCCC
- CMP-N-acetyl-beta-neuraminate [CMP-N-acetyl-β-neuraminate(2−)]: CHEBI:57812; formula C20H29N4O16P, charge -2; SMILES CC(=O)N[C@H]1[C@H]([C@H](O)[C@H](O)CO)O[C@](OP(=O)([O-])OC[C@H]2O[C@@H](n3ccc(N)nc3=O)[C@H](O)[C@@H]2O)(C(=O)[O-])C[C@@H]1O
- a ganglioside GT3 (d18:1(4E)) [α-N-acetylneuraminosyl-(2→8)-α-N-acetylneuraminosyl-(2→8)-α-N-acetylneuraminosyl-(2→3)-β-D-galactosyl-(1→4)-β-D-glucosyl-(1↔1')-N-acylsphingosine(3−)]: CHEBI:78438; formula C64H104N4O37R, charge -3; SMILES *C(=O)N[C@@H](CO[C@@H]1O[C@H](CO)[C@@H](O[C@@H]2O[C@H](CO)[C@H](O)[C@H](O[C@]3(C(=O)[O-])C[C@H](O)[C@@H](NC(C)=O)[C@H]([C@H](O)[C@@H](CO)O[C@]4(C(=O)[O-])C[C@H](O)[C@@H](NC(C)=O)[C@H]([C@H](O)[C@@H](CO)O[C@]5(C(=O)[O-])C[C@H](O)[C@@H](NC(C)=O)[C@H]([C@H](O)[C@H](O)CO)O5)O4)O3)[C@H]2O)[C@H](O)[C@H]1O)[C@H](O)/C=C/CCCCCCCCCCCCC
- CMP [cytidine 5'-monophosphate(2−)]: CHEBI:60377; formula C9H12N3O8P, charge -2; SMILES Nc1ccn([C@@H]2O[C@H](COP(=O)([O-])[O-])[C@@H](O)[C@H]2O)c(=O)n1
- H(+) [hydron]: CHEBI:15378; formula H, charge 1; SMILES [H+]
Reaction SMILES (left to right): *C(=O)N[C@@H](CO[C@@H]1O[C@H](CO)[C@@H](O[C@@H]2O[C@H](CO)[C@H](O)[C@H](O[C@]3(C(=O)[O-])C[C@H](O)[C@@H](NC(C)=O)[C@]([H])([C@H](O)[C@@H](CO)O[C@]4(C(=O)[O-])C[C@H](O)[C@@H](NC(C)=O)[C@]([H])([C@H](O)[C@H](O)CO)O4)O3)[C@H]2O)[C@H](O)[C@H]1O)[C@H](O)/C=C/CCCCCCCCCCCCC.[H][C@@]1([C@H](O)[C@H](O)CO)O[C@](OP(=O)([O-])OC[C@H]2O[C@@H](N3C=CC(N)=NC3=O)[C@H](O)[C@@H]2O)(C(=O)[O-])C[C@H](O)[C@H]1NC(C)=O>>*C(=O)N[C@@H](CO[C@@H]1O[C@H](CO)[C@@H](O[C@@H]2O[C@H](CO)[C@H](O)[C@H](O[C@]3(C(=O)[O-])C[C@H](O)[C@@H](NC(C)=O)[C@]([H])([C@H](O)[C@@H](CO)O[C@]4(C(=O)[O-])C[C@H](O)[C@@H](NC(C)=O)[C@]([H])([C@H](O)[C@@H](CO)O[C@]5(C(=O)[O-])C[C@H](O)[C@@H](NC(C)=O)[C@]([H])([C@H](O)[C@H](O)CO)O5)O4)O3)[C@H]2O)[C@H](O)[C@H]1O)[C@H](O)/C=C/CCCCCCCCCCCCC.NC1=NC(=O)N([C@@H]2O[C@H](COP(=O)([O-])[O-])[C@@H](O)[C@H]2O)C=C1.[H+]
Status: approved, chemically balanced.
Cross-references: MetaCyc RXN-18285
Specific form of: a ganglioside GD3 + CMP-N-acetyl-beta-neuraminate = a ganglioside GT3 + CMP + H(+) (RHEA:77295)

Enzymes curated in Swiss-Prot (9 proteins, 7 organisms):
- Homo sapiens (Human): ST8SIA5, Alpha-2,8-sialyltransferase 8E (O15466; physiological direction left-to-right; experimental; PMID:9199191); ST8SIA1, Alpha-N-acetylneuraminide alpha-2,8-sialyltransferase (Q92185; physiological direction left-to-right; experimental; PMID:22885356, PMID:8631981)
- Mus musculus (Mouse): St8sia5, Alpha-2,8-sialyltransferase 8E (P70126; physiological direction left-to-right; experimental; PMID:8910600); St8sia1, Alpha-N-acetylneuraminide alpha-2,8-sialyltransferase (Q64687; physiological direction left-to-right; experimental; PMID:8910600)
- Rattus norvegicus (Rat): St8sia5, Alpha-2,8-sialyltransferase 8E (Q6ZXC8; physiological direction left-to-right; experimental; PMID:1606358)
- Bos taurus (Bovine): ST8SIA1, Alpha-N-acetylneuraminide alpha-2,8-sialyltransferase (Q6ZXD2; physiological direction left-to-right; by similarity)
- Pan troglodytes (Chimpanzee): ST8SIA1, Alpha-N-acetylneuraminide alpha-2,8-sialyltransferase (P61642; physiological direction left-to-right; by similarity)
- Xenopus laevis (African clawed frog): st8sia1, Alpha-N-acetylneuraminide alpha-2,8-sialyltransferase (Q6ZXA0; physiological direction left-to-right; by similarity)
- Xenopus tropicalis (Western clawed frog) (Silurana tropicalis): st8sia1, Alpha-N-acetylneuraminide alpha-2,8-sialyltransferase (Q6DNG6; physiological direction left-to-right; by similarity)

Literature: PMID:22885356, PMID:8910600, PMID:8631981, PMID:9199191
